A microbial biotransformation rule
Aerobic Likelihood: Unlikely
EAWAG-BBD Reaction(s):
- Bromoxynil (Oc1c(Br)cc(cc1Br)C#N) + 2NADPH + O2 + H+ => 2,6-Dibromohydroquinone (Oc1cc(Br)c(O)c(Br)c1) + 2NADP+ + HCN + H2O; catalysed by pentachlorophenol 4-monooxygenase (EC 1.14.13.50); reference: Topp E, Xun LY, Orser CS. Appl Environ Microbiol (1992) 58(2): 502-6.
Enzymes whose known reactions match this rule in silico (enviLink): pentachlorophenol 4-monooxygenase (EC 1.14.13.50).

Rule bt0031: Benzonitrile derivative -> Phenol derivative.